Regulon: HrcA regulon
Organism: Ruminococcus gnavus ATCC 29149
Source: RegPrecise 3
Regulator type: Transcription factor
Regulation mode: repressor
Size: 11 genes in 6 operons
Method: comparative genomics reconstruction; positions are relative to the first gene's start codon
Biological process: Heat shock response
Effector: Heat shock
Regulator family: HrcA
Regulator locus tag: RUMGNA_00418
Regulog: HrcA - Clostridia-3

Regulated operons:
- clpB. Site: TTAGCACTCTTCTCTTGACGTGGCTAA at -83 (score 5.6). Genes: clpB (RUMGNA_00181): ATP-dependent Clp protease ATP-binding subunit ClpB.
- hsp20-dnaJ2. Site: TTAGCACTCACCACTTGACAGTGCCAA at -150 (score 6.8). Genes: hsp20 (RUMGNA_00923): Heat shock protein Hsp20; dnaJ2 (RUMGNA_00924): Chaperone protein DnaJ.
- groEL. Site: TTAGCACTCGATATGAACGAGTGCTAA at -395 (score 7.1). Genes: groEL (RUMGNA_02097): Heat shock protein 60 family chaperone GroEL.
- groES. Site: TTAGCACTCGATATGAACGAGTGCTAA at -54 (score 7.1). Genes: groES (RUMGNA_02096): Heat shock protein 60 family co-chaperone GroES.
- htpG. Site: TTAGCACTCAACTGAAAAGAGTGCTAA at -34 (score 7.4). Genes: htpG (RUMGNA_00155): Heat shock chaperone protein 90.
- hrcA-RUMGNA_00417-grpE-dnaK-dnaJ. Site: TTAGCACTCAAAACAAAGGAGTGCTAA at -20 (score 7.3). Genes: hrcA (RUMGNA_00418): heat-inducible transcription repressor HrcA; RUMGNA_00417: hypothetical protein; grpE (RUMGNA_00416): Heat shock protein GrpE; dnaK (RUMGNA_00415): Chaperone protein DnaK; dnaJ (RUMGNA_00414): Chaperone protein DnaJ.
